Participants:
- hydroquinone O-beta-D-glucopyranoside [hydroquinone O-β-D-glucopyranoside] (outside): CHEBI:18305; formula C12H16O7, charge 0; SMILES OC[C@H]1O[C@@H](Oc2ccc(O)cc2)[C@H](O)[C@@H](O)[C@@H]1O
- phosphoenolpyruvate [phosphonatoenolpyruvate] (inside): CHEBI:58702; formula C3H2O6P, charge -3; SMILES C=C(OP(=O)([O-])[O-])C(=O)[O-]
- arbutin 6-phosphate [arbutin 6-phosphate(2-)] (inside): CHEBI:60929; formula C12H15O10P, charge -2; SMILES O=P([O-])([O-])OC[C@H]1O[C@@H](Oc2ccc(O)cc2)[C@H](O)[C@@H](O)[C@@H]1O
- pyruvate (inside): CHEBI:15361; formula C3H3O3, charge -1; SMILES CC(=O)C(=O)[O-]
Reaction SMILES (left to right): OC[C@H]1O[C@@H](OC2=CC=C(O)C=C2)[C@H](O)[C@@H](O)[C@@H]1O.C=C(OP(=O)([O-])[O-])C(=O)[O-]>>O=P([O-])([O-])OC[C@H]1O[C@@H](OC2=CC=C(O)C=C2)[C@H](O)[C@@H](O)[C@@H]1O.CC(=O)C(=O)[O-]
Status: approved, transport across a membrane, chemically balanced.

These participants make up RHEA:34943: hydroquinone O-beta-D-glucopyranoside(out) + phosphoenolpyruvate(in) = arbutin 6-phosphate(in) + pyruvate(in)
Cross-references: EcoCyc TRANS-RXN-1531; MetaCyc TRANS-RXN-1531
Comment: PTS transport of arbutin
